Caption: Functional consequences of VPAC receptors signaling. VIP binds both, VPAC1 and VPAC2. VPAC receptors have greater affinity for Gαs than Gαq, indicating that VPAC receptors preferentially stimulate adenylyl cyclase (AC) activity, increasing cAMP levels and triggering downstream pathways, mainly the canonical PKA pathway and the non-canonical cAMP-activated guanine nucleotide exchange factor (EPAC) pathway. Moreover, these receptors can also interact with accessory GPCR interacting proteins (GIPs), such as RAMPs or PDZ-containing proteins (PDZ-cp). In addition, VPAC1 is also able to translocate to nucleus. Activation of VPAC receptors signaling modulates a number of biological processes, which eventually lead to the decrease of the inflammation, cartilage destruction and bone erosion. In relation to the clinical application, it has been reported the beneficial effects of nanoparticles of VIP self-associated with sterically stabilized micelles (SSMs) in collagen-induced arthritis (CIA) murine model (, ) and DSS induced colitis (). We have also demonstrated the prognosis value of VIP serum levels and VIP genetic variants. Moreover, VPAC receptors expression has been described as activity biomarkers associated with patients-reported impairment (–).
Paper: An Overview of VPAC Receptors in Rheumatoid Arthritis: Biological Role and Clinical Significance. Rosa P. Gomariz, et al. Front Endocrinol (Lausanne). 2019;10:729. PMC6817626, Figure 1
Pathway figure: Functional consequences of VPAC receptors signaling
